Fam210a (MGI:MGI:1914000)
GO-CAM causal activity model. Organism: Mus musculus.

Annotated activities:
- Mims1 has no recorded molecular function [no data found: GO_REF:0000015]
- Mims1 has no recorded biological process [no data found: GO_REF:0000015]
Other statements:
- Mims1 (located in mitochondrion) [high throughput direct assay: PMID 18614015]